Possible Homo sapiens genes, matched automatically to the figure's text: EGFR, KRAS, AURKA, MTOR
Possible Mus musculus genes, matched automatically to the figure's text: Egfr, Kras, Aurka, Mtor

Caption: Schematic representation of the RAS signaling pathway and relevant targets for combination therapy regimens. T symbol in red: therapeutic targets combined with KRAS G12 inhibitors in clinical trials (). RTKs: receptor tyrosine kinases; AUKRA: aurora kinase A; FAK: focal adhesion kinase.
Paper: Targeting KRAS in PDAC: A New Way to Cure It?. Qianyu He, et al. Cancers (Basel). 2022 Oct;14(20):4982. PMC9599866, F3
Pathway figure: Targeting KRAS in PDAC: A New Way to Cure It?
